The calcineurin-Crz1 signaling pathway
Calcineurin-Crz1 Signaling in Lower Eukaryotes. S. Thewes. Eukaryot Cell. 2014 Jun;13(6):694-705. PMC4054267, FIG 1

The calcineurin-Crz1 signaling pathway. When the cytosolic Ca2+ concentration increases, calmodulin activates calcineurin, which in turn dephosphorylates Crz1. Crz1 is then imported into the nucleus and induces or represses expression of its target genes. After phosphorylation (P), Crz1 is exported from the nucleus. Several regulators of this pathway have been identified. If not otherwise indicated, all denoted proteins were identified in S. cerevisiae. Sp = Schizosaccharomyces pombe; An = Aspergillus nidulans; Dd = Dictyostelium discoideum. For further explanation, see the main text.

Possible Homo sapiens genes, matched automatically to the figure's text: PPP3CC, MID1, PPP3R2, PPP3CB, PPP3CA, PPP3R1, TNFSF14
